Spermidine metabolism in Escherichia coli (strain K12)

Class: Amine and polyamine metabolism

Member: Bifunctional glutathionylspermidine synthetase/amidase, gene gss (b2988), UniProt P0AES0, EC 3.5.1.78, 6.3.1.8
  spermidine + glutathione + ATP = glutathionylspermidine + ADP + phosphate + H(+) [RHEA:21272] PMID:20530482, PMID:23097746, PMID:7775463, PMID:8999955
  glutathionylspermidine + H2O = spermidine + glutathione [RHEA:17173] PMID:20530482, PMID:23097746, PMID:7775463, PMID:8999955
  Regulation: When exposed to oxidative stress, Gsp amidase activity is transiently inhibited in vivo by oxidation of the catalytic Cys-59 thiol to sulfenic acid; this modification does not affect Gsp synthetase activity. Gsp amidase activity is negatively autoregulated by the Gsp synthetase domain, and is activated by the Gsp synthetase substrates, GSH and ATP-Mg(2+); the occupancy of the synthetase active site may initiate communication through the protein as manifest by the release of inhibition of the amidase activity. A tetrahedral phosphonate analog of glutathionylspermidine, designed as a mimic of the proposed tetrahedral intermediate for either reaction, inhibits the synthetase activity (Ki of 10 uM) but does not inhibit the amidase activity. Amidase activity is inhibited by iodoacetamide in vitro.
  Function: Catalyzes the formation of an amide bond between glutathione (GSH) and spermidine coupled with hydrolysis of ATP; also catalyzes the opposing reaction, i.e. the hydrolysis of glutathionylspermidine (Gsp) back to glutathione and spermidine. The amidase active site can also hydrolyze Gsp-disulfide (Gsp-S-S-Gsp) to Gsp-SG and Gsp S-thiolated proteins (GspSSPs) to GSH S-thiolated protein (GSSPs). Likely acts synergistically with glutaredoxin to regulate the redox environment of E.coli and defend against oxidative damage. In vitro, the amidase active site also catalyzes hydrolysis of amide and ester derivatives of glutathione (e.g. glutathione ethyl ester and glutathione amide) but lacks activity toward acetylspermidine (N1 and N8) and acetylspermine (N1).
